Reaction: hydrogencarbonate (MNXM1094693) [side 1] + S-glutathionyl-ethacrynic-acid (MNXM162248) [side 1] + tauroursodeoxycholate (MNXM730341) [side 2] = hydrogencarbonate (MNXM1094693) [side 2] + S-glutathionyl-ethacrynic-acid (MNXM162248) [side 2] + tauroursodeoxycholate (MNXM730341) [side 1]
Mass and charge balanced. Transport between compartments.

The same reaction in each source database:
- BiGG: Bicarbonate [extracellular] + Tauroursodeoxycholate [cytosol] + S-glutathionyl-ethacrynic-acid [extracellular] = Bicarbonate [cytosol] + Tauroursodeoxycholate [extracellular] + S-glutathionyl-ethacrynic-acid [cytosol]

Names: Resistance-Nodulation-Cell Division (RND)
EC numbers: 2.A.60.1.14
Source identifiers: BiGG r2180
MetaNetX MNXR106077
